# Cytochrome b (gene CYTB, UniProt C5IX39, BMDBP01478)

Organism: Bos taurus
Type: enzyme
General function: Energy production and conversion
Specific function: Component of the ubiquinol-cytochrome c reductase complex (complex III or cytochrome b-c1 complex) that is part of the mitochondrial respiratory chain. The b-c1 complex mediates electron transfer from ubiquinol to cytochrome c. Contributes to the generation of a proton gradient across the mitochondrial membrane that is then used for ATP synthesis.

## Associated metabolites
Iron; Heme